Embryonic stem cells
Organism: Homo sapiens
Source: PanglaoDB, cell type

Members (85):
- A7KBS4, ABCG2, ALPP, ANO6, BCL3, BNIP3, CD24, CD59, CD9, CDH1, CDK8, CRIPTO, CTNNB1, DNMT3B, DPPA2, DPPA3, DPPA4, DPPA5, EPCAM, ESRRB, FBXO15, FOXD3, FUT4, FZD1, GAL, GDF3, GJB1, GJB4, GJC1, HES1, HHEX, HMGA2, HOXB5, IL6ST, ITGA4, ITGA6, ITGB1, KCNIP3, KHDC3L, KIT, KITLG, KLF4, L1TD1, LEF1, LIFR, LMNA, MYC, NACC1, NANOG, NR6A1
- PCGF2, PECAM1, PITX2, PIWIL1, PIWIL2, PIWIL4, PML, PODXL, POU5F1, PRDM5, PROM1, PUM2, Q9CQS7, SALL4, SLC46A2, SMAD1, SMAD2, SMAD3, SMAD4, SMAD5, SMAD9, SOX15, SOX2, STAT3, SUMO2, TAF8, TEX19, THY1, TRIM28, TRIM6, UTF1, ZFP42, ZFX, ZIC1, ZSCAN10